D-galactose degradation IV

Organisms with evidence: Aspergillus niger Inferred from experiment [Mojzita12], Aspergillus niger ATCC 1015 Inferred from experiment [Mojzita12], Trichoderma reesei Inferred from experiment [Mojzita12], Trichoderma reesei QM9414 Inferred from experiment [Mojzita12]
Source: MetaCyc
The source copy stores no step order; order and directions below are inferred from shared metabolites.

Identifier: PWY-6693
Pathway class: Galactose Degradation
Expected taxonomic range: Fungi
References: PMID 14624333, 22245674, 19723296, 22654107, 22155165, 15128296, 14555469, 14763977, 17924946, 21212945

Summary:
General Background

The fungi Trichoderma reesei (previously known as Hypocrea jecorina), Aspergillus niger and Aspergillus nidulans have been shown to catabolize β-D-galactose by two pathways, the Leloir pathway (see pathway galactose degradation I (Leloir pathway)) and a second pathway that involves a series of reductive and oxidative steps. In the oxidoreductive pathway, β-D-galactose is converted to β-D-fructofuranose by multiple NADPH-dependent reduction reactions and NAD+-dependent oxidation reactions via the intermediates galactitol, L-xylo-3-hexulose, and D-sorbitol. A previously missing enzyme in the pathway, L-xylo-3-hexulose reductase, was identified which provides the activity that catalyzes the conversion of L-xylo-3-hexulose to D-sorbitol [PMID 22654107].

The first three reactions of this second pathway have been experimentally established in Aspergillus niger and Trichoderma reesei, and the intermediate L-xylo-3-hexulose has been identified in vitro using recombinant lad1 from Trichoderma reesei and recombinant ladB from Aspergillus niger ATCC 1015 [PMID 22155165, 22654107]. However in Aspergillus nidulans mutant analysis suggested that L-sorbopyranose is a pathway intermediate and its catabolism involves a hexokinase step. The catabolism of β-D-galactose also represents part of the catabolism of the galactose-containing disaccharide α-lactose, as well as galactose-containing, plant-derived hemicellulose and pectin (reviewed in [PMID 19723296, 21212945]).

In Aspergillus niger, β-D-galactose reduction to galactitol is catalyzed by D-xylose reductase (aldose reductase) encoded by xyrA. However, unlike Trichoderma reesei and Aspergillus nidulans in which Lad1 is used in the oxidation of both galactitol and L-arabitol, in Aspergillus niger LadB functions as a specific galactitol-3-dehydrogenase that is not involved in pentose metabolism. LadA functions as an L-arabitol dehydrogenase in this organism [PMID 22155165, 22245674]. The gene encoding sorbitol dehydrogenase sdhA in Aspergillus niger has also been identified, cloned and its product characterized [PMID 22245674].

About This Pathway

Trichoderma reesei can catabolize β-D-galactose by both the Leloir pathway (see pathway galactose degradation I (Leloir pathway)) and this second, reductive pathway in which β-D-galactose is reduced to galactitol by an aldose reductase encoded by gene xyl1. This enzyme is also operative in the initial reduction step in the L-arabinose and α-D-xylopyranose catabolic pathways in this organism (see pathways L-arabinose degradation II and xylose degradation II). In the second step galactitol has been shown in vitro to be oxidized to L-xylo-3-hexulose by the product of gene lad1, which also oxidizes L-arabitol (see pathway L-arabinose degradation II) [PMID 15128296, 17924946, 14763977].

In Trichoderma reesei the third step is catalyzed by L-xylo-3-hexulose reductase encoded by gene lxr4 and in Aspergillus niger by gene xhrA. Deletion mutants lacking these genes did not grow on galactitol and showed reduced growth on β-D-galactose. The product of gene lxr4 was shown to specifically catalyze the conversion of L-xylo-3-hexulose to D-sorbitol [PMID 22654107]. In the fourth step the product of Trichoderma reesei gene xdh1 has been shown to utilize D-sorbitol as well as xylitol [PMID 14555469].

In Aspergillus nidulans there is also evidence for this second pathway, but differences from Trichoderma reesei might exist. In Aspergillus nidulans mutant analysis suggested that L-sorbopyranose was an intermediate of this pathway [PMID 14624333]. The catabolism of L-sorbopyranose is known to occur by reduction to D-sorbitol, oxidation of D-sorbitol to D-fructose, and phosphorylation of D-fructose to β-D-fructofuranose 6-phosphate which enters glycolysis (reviewed in [PMID 21212945]).

In contrast, in Aspergillus niger β-D-galactose is primarily catabolized through the oxidoreductive pathway shown here, rather than through the Leloir pathway [PMID 22155165, 22654107].

The physiological importance of this pathway may also differ between fungi. In Aspergillus nidulans the pathway can fully compensate for loss of the Leloir pathway, but in Trichoderma reesei it cannot and inactivation of the Leloir pathway results in impairment of growth on β-D-galactose (reviewed in [PMID 19723296, 21212945]).

Reaction steps:
1. D-sorbitol + NADP+ <=> NADPH + L-xylo-3-hexulose + H+ (EC 1.1.1.-; RXN-12080)
   enzyme: L-xylo-3-hexulose reductase [Trichoderma reesei QM9414], encoded by lxr4 (TRIREDRAFT_22771)
   enzyme: L-xylo-3-hexulose reductase [Aspergillus niger], encoded by xhrA (A2R6Y6)
2. L-xylo-3-hexulose + NADH + H+ <=> galactitol + NAD+ (EC 1.1.1.-; RXN-12079)
   enzyme: D-galactitol dehydrogenase [Trichoderma reesei], encoded by lad1 (Q96V44)
   enzyme: D-galactitol dehydrogenase [Aspergillus niger], encoded by ladB (A2R6Z2)
3. galactitol + NADP+ <=> D-galactopyranose + NADPH + H+ (EC 1.1.1.21; RXN-12078)
   enzyme: galactose reductase [Arabidopsis thaliana], encoded by AKR4C9 (At2g37770); located in chloroplast
   enzyme: β-D-galactose reductase [Trichoderma reesei], encoded by xyl1 (Q876L8)

Genes (6): lxr4, xhrA, lad1, ladB, AKR4C9, xyl1
